Kinetic measurements of one enzymatic reaction
Homo sapiens: enzyme, GLRX2 (Q9NS18). Source: Identification and characterization of a new mammalian glutaredoxin (thioltransferase), Grx2 (PMID 11397793).
  - reverse direction; rate law Michaelis-Menten; recombinant; pH 7.4, 30 °C; concentration(L-Cystine) 0 to 0.0016 M, Km(L-Cystine) 0.0003 M, kcat/Km(L-Cystine) 1283 M^-1 s^-1, concentration(NADPH) 0.0002 M, kcat 0.385 s^-1
Also curated for: Homo sapiens EC - (PMID 11397793).

Reaction: 2 L-Cysteine + NADP+ <-> H+ + NADPH + L-Cystine (SABIO-RK)
MetaNetX Reaction: MNXR105303